Caption: Metabolic pathways of levoglucosan in microorganisms. LGK levoglucosan kinase, AnmK 1,6-anhydro-N-acetylmuramic acid kinase, LGDH levoglucosan dehydrogenase, HXK hexokinase. Enzymes that catalyze the additional steps in this pathway have not been formally named. The pathway starting from LGK is shown in brown; while the pathway starting from LGDH is shown in blue
Paper: Both levoglucosan kinase activity and transport capacity limit the utilization of levoglucosan in Saccharomyces cerevisiae. Mengdan Yang, et al. Biotechnol Biofuels Bioprod. 2022;15:94. PMC9476349, F1
Pathway figure: Both levoglucosan kinase activity and transport capacity limit the utilization of levoglucosan in Saccharomyces cerevisiae
